VPS35 (SGD:S000003690)
Organism: Saccharomyces cerevisiae S288C
Type: Gene Ontology causal activity model

Annotated activities:
- VPS35 acts in protein retention in Golgi apparatus [PMID 8649377]
- VPS35 acts in retrograde transport, endosome to Golgi [PMID 9700157]
Other statements:
- VPS35 (contributes to cargo adaptor activity (input VPS29)) [PMID 9700157]
- VPS35 (contributes to cargo adaptor activity) [PMID 9700157]
- VPS35 (located in endosome) [PMID 9700157]
- VPS35 (located in fungal-type vacuole membrane) [PMID 22593205]
- VPS35 (part of retromer complex) [PMID 9700157]
- VPS35 (part of retromer, cargo-selective complex) [PMID 9700157]